Text mining of the figure suggests these Homo sapiens genes: SLC7A11, GPX4, LPO, VEGFA

Caption: A proposed mechanistic model illustrating how SP alleviates BPD. In HUVECs, hyperoxia exposure suppresses the SLC7A11/GPX4 antioxidant axis, leading to increased lipid peroxidation (LPO) and reactive oxygen species (ROS), thereby triggering ferroptosis. Concurrently, the expression of pro-angiogenic factors (VEGFA, CD31) is downregulated, resulting in impaired vascular development and alveolar simplification—the hallmark pathological features of BPD. SP treatment counteracts hyperoxia-induced damage by upregulating the SLC7A11/GPX4 pathway. The activation of this axis inhibits ferroptosis (reducing LPO and ROS) and restores the expression of VEGFA and CD31, thereby promoting angiogenesis and preserving alveolar structure. This model summarizes the core finding: SP exerts protective effects against BPD by modulating ferroptosis and vascular development through the SLC7A11/GPX4 signaling axis
Paper: Sodium propionate alleviates bronchopulmonary dysplasia by inhibiting ferroptosis through the SLC7A11/GPX4 pathway in pulmonary endothelial cells. Anni Xie, et al. Respir Res. 2026 Jan 30;27(NA). PMC12934092, F13
Pathway figure: Proposed mechanistic model illustrating how SP alleviates BPD
